EC 4.6.1.2: guanylate cyclase (BRENDA) (part 13 of 20)
Reaction: GTP = 3',5'-cyclic GMP + diphosphate

Source tissue (continued):
- gastrointestinal smooth muscle; Mus musculus [Hidaka 2010]
- gastrointestinal tract (atrial- and C-type natriuretic peptide stimulated membrane-bound GC); Rattus norvegicus [Rambotti 2002]
- gastrointestinal tract (smooth muscle and myenteric layer); Cavia porcellus [Iino 2008]
- heart; Homo sapiens, Mus musculus, Rattus norvegicus, Sus scrofa, Bos taurus, Oryctolagus cuniculus, Canis lupus familiaris, Ovis aries [Singh 2009, Hoenicka 2008, Nishida 2009, Schreier 2008, Schmidt 2009, Tesmer 2008, Marro 2008, Frey 2008a, Frey 2008b, Nagayama 2008, Kollau 2009, Li 2009]
- heart (at both tissue and single myocyte levels, sGC protein expression is heterogeneous, being high in sinoatrial node, right atrium, right ventricle and left ventricular subepicardium, but markedly reduced to absent in left atrium and left ventricular subendocardium); Homo sapiens, Mustela putorius furo [Brahmajothi 2008]
- heart (from lean and obese rats, enzyme localization at left ventricle and coronary arteriole); Rattus norvegicus [Jebelovszki 2008]
- heart (isozymes GC-A); Mus musculus, Homo sapiens [Kuhn 2009]
- heart ventricle (right and left); Homo sapiens, Mustela putorius furo [Brahmajothi 2008]
- HEK-293 cell; Homo sapiens [Baehre 2014]
- HEK-293T cell; Homo sapiens [Robinson 2011]
- hippocampus (high levels of alpha2, and moderate levels of alpha1 and beta1 in the lateral amygdaloid nucleus. In the hippocampal formation the presence of alpha1 and alpha2 mRNA is higher in the dentate gyrus and in the presubiculum and lower in the different CA subfields, beta1 mRNA particularly enriched in the hippocampal fields. In the hilus, large neurons contain significantly higher levels of beta1 and alpha2); Macaca fascicularis [Pifarre 2007]
- HUVEC cell; Homo sapiens [Isenberg 2006, Morbidelli 2010, Sovershaev 2009]
- hypocotyl (low enzyme content); Ipomoea nil [Szmidt-Jaworska 2008]
- hypothalamus (expression of the beta1 subunit moderate in the ventromedial, dorsomedial, arcuate, and geniculate nuclei. In these hypothalamic nuclei levels for the alpha subunits are low, all three subunits show moderate levels in the interpeduncular nucleus); Rattus norvegicus [Pifarre 2007]
- ileum; Rattus norvegicus [Vanneste 2008]
- intestine; Rattus norvegicus, Homo sapiens, Mus musculus [Hakki 1993, Vijayachandra 2000, De Backer 2008, Dhaese 2008b, Vanneste 2008, Arshad 2013]
- intestine (GC-C); Sus scrofa [Lauber 2009]
- intestine (epithelium); Mus musculus [Garin-Laflam 2009]
- intestine (guanylyl cyclase C is a protein that is expressed in the cells that line the normal intestine and by metastatic colorectal cancer cells); Mus musculus [Snook 2008]
- intestine (isozyme GC-C); Homo sapiens [Kuhn 2009]
- intestine (isozymes GC-C and GC-G); Mus musculus [Kuhn 2009]
- intestine (mucosal cell); Mus musculus [Tian 2008]
- jejunum; Mus musculus, Rattus norvegicus [Dhaese 2008b, Vanneste 2008]
- JURKAT cell; Homo sapiens [Ramanathan 2011]
- kidney; Rattus norvegicus, Canis lupus familiaris, Homo sapiens [Woodard 2006, Martin 2007, Vazquez-Padron 2008]
- kidney (C-type natriuretic peptide stimulated membrane-bound-GC); Rattus norvegicus [Rambotti 2002]
- kidney (epithelial cells of the proximal tubule and collecting ducts); Mus musculus [Lin 2008]
- kidney (isozyme GC-G); Mus musculus [Kuhn 2009]
- large cell lung cancer cell line; Homo sapiens [Punathil 2008]
- large intestine; Cavia porcellus [Iino 2008]
- larva (in the anterior region expression of atypical sGCs in sensory neurons that innervate the dorsal and terminal organs, believed to be the main chemosensory organs of the larvae. Along the lateral body wall of larvae expressed by individual sensory neurons that express each of the subunits that appear to innervate basiconic sensilla and trachea. In the terminal segments, atypical sGCs are expressed in neurons that innervate peg sensilla on the caudal sensory cones); Drosophila melanogaster [Vermehren 2006]
- leaf; Arabidopsis thaliana [Kwezi 2011]
- Leydig cell; Rattus norvegicus, Mus musculus [Mueller 2006, Huang 2006]
- limbic system (sGC alpha2 and beta1 subunits expressed strongly by dentate gyrus granule cells and CA1-CA3 pyramidal neurons, expression of alpha1 mRNA is high in CA2 pyramidal cells but low in the other CA subfields); Rattus norvegicus [Pifarre 2007]
- liver; Rattus norvegicus, Mus musculus, Bos taurus [Ohlstein 1982, Braughler 1979, Tsai 1978, Knorr 2008, Nishida 2009, Kollau 2009]
- LNCaP cell (expression of alpha1 and beta1 subunits of sGC); Homo sapiens [Haramis 2008]
- lung; Bos taurus, Rattus norvegicus, Mus musculus, Oryctolagus cuniculus, Cavia porcellus, Homo sapiens, Sus scrofa, Canis lupus familiaris, Ovis aries [Gerzer 1981, Garbers 1979, White 1974, Chrisman 1975, Hoenicka 1999, Serfass 1998, Mayer 1995, Schrammel 1996, Stone 1994, Tomita 1997, Chang 1990, Waldman 1991, Muelsch 1991, Humbert 1991, Serfass 2001, Winger 2005, Gille 2004, Russwurm 2005, Cary 2005, Poulos 2006, Yazawa 2006, Winger 2007, Mingone 2008, Schmidt 2008, Egemnazarov 2008]
- lung; further papers [Coffey 2008, Antosova 2008, El-Awady 2008, Oppermann 2008, Hoenicka 2008, Schermuly 2008, Grimminger 2009, Bolin 2009, Roy 2008, Hartmann 2008, Fernandes 2008, Mayer 2008, Kollau 2009, Mathis 2008, James 2009, Spohr 2009, Makino 2011, Makino 2018]
- lung (GC-A activity is detected on mucus secreting globlet cells, Clara cells and grat alveolar cells); Rattus norvegicus [Rambotti 2002]
- lung (isozyme GC-G); Mus musculus [Kuhn 2009]
- MA-10 cell; Mus musculus [Mueller 2006, Kumar 2009]
- macrophage (alveolar); Rattus norvegicus [Coffey 2008]
- malpighian tubule; Rhyacophila dorsalis [Secca 2011]
- MC-38 cell (C57BL/6-derived colorectal cancer cells); Mus musculus [Snook 2008]
- melanocyte; Ovis aries [Yang 2016]
- mesangial cell; Mus musculus [Kumar 2009]
- midbrain (alpha1 subunit mRNA with restricted distribution in mesencephalic areas, moderate to high levels in the dorsal aspects of the periaqueductal gray, vestibular lateral and medial nuclei, and in prepositus hypoglossal nuclei, low alpha1 and alpha2 mRNA in the dorsal raphe nucleus, pedunculopontine tegmental nucleus, and oculomotor nuclei. Expression for alpha subunits pronounced in pontine nuclei); Macaca fascicularis [Pifarre 2007]
- midbrain (guanylyl cyclase-C protein is expressed predominantly on the somata and dendrites of dopaminergic neurons in the the midbrain ventral tegmental area and substantia nigra compacta); Mus musculus [Gong 2011]
- midbrain (high levels of beta1 but low levels of alpha subunits in superior colliculus, locus coeruleus presents high levels of beta1 and alpha1 subunits, ventral tegmental nucleus wiht moderate levels of expression for the three sGC subunits); Rattus norvegicus [Pifarre 2007]
- monocyte; Homo sapiens [Sovershaev 2009]
- myocardium; Rattus norvegicus [Shpakov 2010]
- NCI-H1299 cell; Homo sapiens [Punathil 2008]
- nervous system; Manduca sexta, Lymnaea stagnalis [Nighorn 1999, Ribeiro 2008]
- neuroblastoma cell; Homo sapiens [Lee 2009, Riego 2009]
- neuroblastoma cell line; Homo sapiens [Sharina 2008]
- neurohypophysis (brain- and atrial natriuretic peptide stimulated membrane-bound GC); Rattus norvegicus [Rambotti 2002]
- neuron; Caenorhabditis elegans, Homo sapiens, Lymnaea stagnalis, Rattus norvegicus, Cavia porcellus [Vermehren 2006, Singh 2009, Ribeiro 2008, Lee 2009, Alzoubi 2009, Iino 2008]
- neuron (atypical sGC frequently co-localized in specific sensory neurons); Drosophila melanogaster [Vermehren 2006]
- neuron (expressed specifically in the AFD thermosensory neurons); Caenorhabditis elegans [Inada 2006]
- neuron (midbrain dopamine neuron); Mus musculus [Gong 2011]
- neuron (no co-localization of sGC with phenylethanolamine N-methyltransferase or tyrosine hydroxylase, or NO synthase in neurons); Rattus norvegicus [Powers-Martin 2008]
- neuron (the isozyme Gyc-89Da is encoded in neurons that are required for larval and adult ecdyses in the fruit fly); Drosophila melanogaster [Morton 2008]
- neuron (the isozyme Gyc-89Db is encoded in neurons that are required for larval and adult ecdyses in the fruit fly); Drosophila melanogaster [Morton 2008]
- non-small cell lung cancer cell; Homo sapiens [Punathil 2008]
- olfactory bulb (high expression of beta1 and moderate to low expression of both alpha subunits); Rattus norvegicus [Pifarre 2007]
- olfactory neuroepithelium (isozyme GC-D is exclusively expressed in the olfactory neuroepithelium in rodents); Mus musculus [Kuhn 2009]
- olfactory sensory neuron (the membrane guanylate cyclase is exclusively expressed in the CO2-responsive olfactory sensory neurons); Mus musculus [Sun 2009]
- osphradium; Lymnaea stagnalis [Ribeiro 2010]
- ovary; Rattus norvegicus [Shpakov 2010]
- parotid gland; Mus musculus [Durham 1976]
- PC-12 cell (adrenal medulla derived cell line); Rattus norvegicus [Bolin 2009]
- PC-3 cell (very low expression of alpha1 and beta1 subunits of sGC); Homo sapiens [Haramis 2008]
- penile urethra; Oryctolagus cuniculus [Toque 2008]
- peripheral nerve; Rattus norvegicus [Rambotti 2002]
- peripheral nervous system (atypical sGC primarily expressed); Drosophila melanogaster [Vermehren 2006]
- photoreceptor; Mus musculus [Peshenko 2011]
- photoreceptor cell (isozymes GC-E and GC-F are colocalized within the same photoreceptor cells of the retina); Mus musculus, Homo sapiens [Kuhn 2009]
- photoreceptor cell (three membrane bound sensory guanylate cyclases, from developing and adult zebrafish retina); Danio rerio [Raetscho 2009]
- piriform area (shows high levels of expression for beta1 mRNA and moderate for alpha1 and alpha2 mRNAs); Rattus norvegicus [Pifarre 2007]
- pituitary gland (anterior, sGC alpha2 inhibitory isoform and sGC alpha2 isoform are expressed); Rattus norvegicus [Cabilla 2009]
- placenta; Homo sapiens [Russwurm 1998, Rambotti 2002]

References:
[Ohlstein 1982] Ohlstein, E.H.; Wood, K.S.; Ignarro, L.J. Purification and properties of heme-deficient hepatic soluble guanylate cyclase: effects of heme and other factors on enzyme activation by NO, NO-heme, and protoporphyrin IX (1982), Arch. Biochem. Biophys., 218, 187-198.
[Gerzer 1981] Gerzer, R.; Hofmann, F.; Schultz, G. Purification of a soluble, sodium-nitroprusside-stimulated guanylate cyclase from bovine lung (1981), Eur. J. Biochem., 116, 479-486.
[Braughler 1979] Braughler, J.M.; Mittal, C.K.; Murad, F. Purification of soluble guanylate cyclase from rat liver (1979), Proc. Natl. Acad. Sci. USA, 76, 219-222.
[Garbers 1979] Garbers, D.L. Purification of soluble guanylate cyclase from rat lung (1979), J. Biol. Chem., 254, 240-243.
[Tsai 1978] Tsai, S.C.; Manganiello, V.C.; Vaughan, M. Purification of guanylate cyclase from rat liver supernatant (1978), J. Biol. Chem., 253, 8452-8457.
[Durham 1976] Durham, J.P. Guanylate cyclase: assay and properties of the particulate and supernatant enzymes in mouse parotid (1976), Eur. J. Biochem., 61, 535-544.
[White 1974] White, A.A.; Zenser, T.V. Preparation and characterization of guanylate cyclase from bovine lung (1974), Methods Enzymol., 38C, 192-195.
[Chrisman 1975] Chrisman, T.D.; Garbers, D.L.; Parks, M.A.; Hardman, J.G. Characterization of particulate and soluble guanylate cyclases from rat lung (1975), J. Biol. Chem., 250, 374-381.
[Russwurm 1998] Russwurm, M.; Behrends, S.; Harteneck, C.; Koesling, D. Functional properties of a naturally occurring isoform of soluble guanylyl cyclase (1998), Biochem. J., 335, 125-130.
[Hoenicka 1999] Hoenicka, M.; Becker, E.M.; Apeler, H.; Sirichoke, T.; Schroeder, H.; Gerzer, R.; Stasch, J.P. Purified soluble guanylyl cyclase expressed in a baculovirus/Sf9 system: stimulation by YC-1, nitric oxide, and carbon monoxide (1999), J. Mol. Med., 77, 14-23.
[Serfass 1998] Serfass, L.; Burstyn, J.N. Effect of heme oxygenase inhibitors on soluble guanylyl cyclase activity (1998), Arch. Biochem. Biophys., 359, 8-16.
[Mayer 1995] Mayer, B.; Schrammel, A.; Klatt, P.; Koesling, D.; Schmidt, K. Peroxynitrite-induced accumulation of cyclic GMP in endothelial cells and stimulation of purified soluble guanylyl cyclase (1995), J. Biol. Chem., 29, 17355-17360.
[Nighorn 1999] Nighorn, A.; Byrnes, K.A.; Morton, D.B. Identification and characterization of a novel beta subunit of soluble guanylyl cyclase that is active in the absence of a second subunit and is relatively insensitive to nitric oxide (1999), J. Biol. Chem., 274, 2525-2531.
[Hakki 1993] Hakki, S.; Crane, M.; Hugues, M.; O'Hanley, P.; Waldman, S.A. Solubilization and characterization of functionally coupled Escherichia coli heat-stable toxin receptors and particulate guanylate cyclase associated with the cytoskeleton compartment of intestinal membranes (1993), Int. J. Biochem., 25, 557-566.
[Schrammel 1996] Schrammel, D.; Koesling, D.; Gorren, A.C.F.; Chevion, M.; Schmidt, K.; Mayer, B. Inhibition of purified soluble guanylyl cyclase by copper ions (1996), Biochem. Pharmacol., 52, 1041-1045.
[Stone 1994] Stone, J.R.; Marletta, M.A. Soluble guanylate cyclase from bovine lung: activation with nitric oxide and carbon monoxide and spectral characterization of the ferrous and ferric states (1994), Biochemistry, 33, 5636-5640.
[Tomita 1997] Tomita, T.; Tsuyama, S.; Imai, Y.; Kitagawa, T. Purification of bovine soluble guanylate cyclase and ADP-ribosylation on its small subunit by bacterial toxins (1997), J. Biochem., 122, 531-536.
[Chang 1990] Chang, C.H.; Kohse, K.P.; Chang, B.; Hirata, M.; Jiang, B.; Douglas, J.E.; Murad, F. Characterization of ATP-stimulated guanylate cyclase activation in rat lung membranes (1990), Biochim. Biophys. Acta, 1052, 159-165.
[Waldman 1991] Waldman, S.A.; Leitman, D.C.; Murad, F. Immunoaffinity purification of soluble guanylyl cyclase (1991), Methods Enzymol., 195, 391-396.
[Muelsch 1991] Muelsch, A.; Gerzer, R. Purification of heme-containing soluble guanylyl cyclase (1991), Methods Enzymol., 195, 377-383.
[Humbert 1991] Humbert, P.; Niroomand, F.; Fischer, G.; Mayer, B.; Koesling, D.; Hinsch, K.D.; Schultz, G.; Boehme, E. Preparation of soluble guanylyl cyclase from bovine lung by immunoaffinity chromatography (1991), Methods Enzymol., 195, 384-389.
[Serfass 2001] Serfass, L.; Carr, H.S.; Aschenbrenner, L.M.; Burstyn, J.N. Calcium ion downregulates soluble guanylyl cyclase activity: Evidence for a two-metal ion catalytic mechanism (2001), Arch. Biochem. Biophys., 387, 47-56.
[Vijayachandra 2000] Vijayachandra, K.; Guruprasad, M.; Bhandari, R.; Manjunath, U.H.; Somesh, B.P.; Srinivasan, N.; Suguna, K.; Visweswariah, S.S. Biochemical characterization of the intracellular domain of the human guanylyl cyclase C receptor provides evidence for a catalytically active homotrimer (2000), Biochemistry, 39, 16075-16083.
[Rambotti 2002] Rambotti, M.G.; Spreca, A.; Giambanco, I.; Sorci, G.; Donato, R. Ultracytochemistry as a tool for the study of the cellular and subcellular localization of membrane-bound guanylate cyclase (GC) activity. Applicability to both receptor-activated and receptor-independent GC activity (2002), Mol. Cell. Biochem., 230, 85-96.
[Winger 2005] Winger, J.A.; Marletta, M.A. Expression and characterization of the catalytic domains of soluble guanylate cyclase: interaction with the heme domain (2005), Biochemistry, 44, 4083-4090.
[Gille 2004] Gille, A.; Lushington, G.H.; Mou, T.C.; Doughty, M.B.; Johnson, R.A.; Seifert, R. Differential inhibition of adenylyl cyclase isoforms and soluble guanylyl cyclase by purine and pyrimidine nucleotides (2004), J. Biol. Chem., 279, 19955-19969.
[Russwurm 2005] Russwurm, M.; Koesling, D. Purification and characterization of NO-sensitive guanylyl cyclase (2005), Methods Enzymol., 396, 492-501.
[Cary 2005] Cary, S.P.; Winger, J.A.; Marletta, M.A. Tonic and acute nitric oxide signaling through soluble guanylate cyclase is mediated by nonheme nitric oxide, ATP, and GTP (2005), Proc. Natl. Acad. Sci. USA, 102, 13064-13069.
[Woodard 2006] Woodard, G.E.; Zhao, J.; Rosado, J.A. Different effect of ATP on ANP receptor guanylyl cyclase in spontaneously hypertensive and normotensive rats (2006), Acta Physiol. (Oxf.), 188, 195-206.
[Martin 2007] Martin, F.L.; Supaporn, T.; Chen, H.H.; Sandberg, S.M.; Matsuda, Y.; Jougasaki, M.; Burnett, J.C. Distinct roles for renal particulate and soluble guanylyl cyclases in preserving renal function in experimental acute heart failure (2007), Am. J. Physiol. Regul. Integr. Comp. Physiol., 293, R1580-R1585.
[Poulos 2006] Poulos, T.L. Soluble guanylate cyclase (2006), Curr. Opin. Struct. Biol., 16, 736-743.
[Mueller 2006] Mueller, D.; Cortes-Dericks, L.; Budnik, L.T.; Brunswig-Spickenheier, B.; Pancratius, M.; Speth, R.C.; Mukhopadhyay, A.K.; Middendorff, R. Homologous and lysophosphatidic acid-induced desensitization of the atrial natriuretic peptide receptor, guanylyl cyclase-A, in MA-10 leydig cells (2006), Endocrinology, 147, 2974-2985.
[Huang 2006] Huang, Y.H.; Wei, C.C.; Su, Y.H.; Wu, B.T.; Ciou, Y.Y.; Tu, C.F.; Cooper, T.G.; Yeung, C.H.; Chu, S.T.; Tsai, M.T.; Yang, R.B. Localization and characterization of an orphan receptor, guanylyl cyclase-G, in mouse testis and sperm (2006), Endocrinology, 147, 4792-4800.
[Isenberg 2006] Isenberg, J.S.; Ridnour, L.A.; Thomas, D.D.; Wink, D.A.; Roberts, D.D.; Espey, M.G. Guanylyl cyclase-dependent chemotaxis of endothelial cells in response to nitric oxide gradients (2006), Free Radic. Biol. Med., 40, 1028-1033.
[Inada 2006] Inada, H.; Ito, H.; Satterlee, J.; Sengupta, P.; Matsumoto, K.; Mori, I. Identification of guanylyl cyclases that function in thermosensory neurons of Caenorhabditis elegans (2006), Genetics, 172, 2239-2252.
[Yazawa 2006] Yazawa, S.; Tsuchiya, H.; Hori, H.; Makino, R. Functional characterization of two nucleotide-binding sites in soluble guanylate cyclase (2006), J. Biol. Chem., 281, 21763-21770.
[Winger 2007] Winger, J.A.; Derbyshire, E.R.; Marletta, M.A. Dissociation of nitric oxide from soluble guanylate cyclase and heme-nitric oxide/oxygen binding domain constructs (2007), J. Biol. Chem., 282, 897-907.
[Pifarre 2007] Pifarre, P.; Garcia, A.; Mengod, G. Species differences in the localization of soluble guanylyl cyclase subunits in monkey and rat brain (2007), J. Comp. Neurol., 500, 942-957.
[Vermehren 2006] Vermehren, A.; Langlais, K.K.; Morton, D.B. Oxygen-sensitive guanylyl cyclases in insects and their potential roles in oxygen detection and in feeding behaviors (2006), J. Insect Physiol., 52, 340-348.
[Mingone 2008] Mingone, C.J.; Ahmad, M.; Gupte, S.A.; Chow, J.L.; Wolin, M.S. Heme oxygenase-1 induction depletes heme and attenuates pulmonary artery relaxation and guanylate cyclase activation by nitric oxide (2008), Am. J. Physiol. Heart Circ. Physiol., 294, H1244-H1250.
[Cabilla 2009] Cabilla, J.P.; Ronchetti, S.A.; Nudler, S.I.; Miler, E.A.; Quinteros, F.A.; Duvilanski, B.H. Nitric oxide sensitive-guanylyl cyclase subunits expression changes during estrous cycle in anterior pituitary glands (2009), Am. J. Physiol. Endocrinol. Metab., 296, 731-737.
[Garin-Laflam 2009] Garin-Laflam, M.P.; Steinbrecher, K.A.; Rudolph, J.A.; Mao, J.; Cohen Md, M.B. Activation of guanylate cyclase C signaling pathway protects intestinal epithelial cells from acute radiation-induced apoptosis (2009), Am. J. Physiol. Gastrointest. Liver Physiol., 296, 740-749.
[Jebelovszki 2008] Jebelovszki, E.; Kiraly, C.; Erdei, N.; Feher, A.; Pasztor, E.T.; Rutkai, I.; Forster, T.; Edes, I.; Koller, A.; Bagi, Z. High-fat diet-induced obesity leads to increased NO sensitivity of rat coronary arterioles: role of soluble guanylate cyclase activation (2008), Am. J. Physiol. Heart Circ. Physiol., 294, H2558-H2564.
[Schmidt 2008] Schmidt, E.P.; Damarla, M.; Rentsendorj, O.; Servinsky, L.E.; Zhu, B.; Moldobaeva, A.; Gonzalez, A.; Hassoun, P.M.; Pearse, D.B. Soluble guanylyl cyclase contributes to ventilator-induced lung injury in mice (2008), Am. J. Physiol. Lung Cell Mol. Physiol., 295, L1056-L1065.
[Egemnazarov 2008] Egemnazarov, B.; Sydykov, A.; Schermuly, R.T.; Weissmann, N.; Stasch, J.P.; Sarybaev, A.S.; Seeger, W.; Grimminger, F.; Ghofrani, H.A. Novel soluble guanylyl cyclase stimulator BAY 41-2272 attenuates ischemia/reperfusion induced lung injury (2008), Am. J. Physiol. Lung Cell Mol. Physiol., 296, L462-L469.
[Knorr 2008] Knorr, A.; Hirth-Dietrich, C.; Alonso-Alija, C.; Haerter, M.; Hahn, M.; Keim, Y.; Wunder, F.; Stasch, J.P. Nitric oxide-independent activation of soluble guanylate cyclase by BAY 60-2770 in experimental liver fibrosis (2008), Arzneimittelforschung, 58, 71-80.
[Singh 2009] Singh, S.; Gray, T.; Wurster, R.D. Nitric oxide and carbon monoxide synthesizing enzymes and soluble guanylyl cyclase within neurons of adult human cardiac ganglia (2009), Auton. Neurosci., 145, 93-98.
[Coffey 2008] Coffey, M.J.; Phare, S.M.; Luo, M.; Peters-Golden, M. Guanylyl cyclase and protein kinase G mediate nitric oxide suppression of 5-lipoxygenase metabolism in rat alveolar macrophages (2008), Biochim. Biophys. Acta, 1781, 299-305.
[Raetscho 2009] Raetscho, N.; Scholten, A.; Koch, K.W. Expression profiles of three novel sensory guanylate cyclases and guanylate cyclase-activating proteins in the zebrafish retina (2009), Biochim. Biophys. Acta, 1793, 1110-1114.
[Antosova 2008] Antosova, M.; Strapkova, A.; Turcan, T. Exogenous irritant-induced airway hyperreactivity and inhibition of soluble guanylyl cyclase (2008), Biol. Res. Nurs., 10, 93-101.
[Tian 2008] Tian, X.; Michal, A.M.; Li, P.; Wolfe, H.R.; Waldman, S.A.; Wickstrom, E. STa peptide analogs for probing guanylyl cyclase C (2008), Biopolymers, 90, 713-723.
[Kumar 2009] Kumar, P.; Bolden, G.; Arise, K.K.; Krazit, S.T.; Pandey, K.N. Regulation of natriuretic peptide receptor-A gene expression and stimulation of its guanylate cyclase activity by transcription factor Ets-1 (2009), Biosci. Rep., 29, 57-70.
[El-Awady 2008] El-Awady, M.S.; Smirnov, S.V.; Watson, M.L. Desensitization of the soluble guanylyl cyclase/cGMP pathway by lipopolysaccharide in rat isolated pulmonary artery but not aorta (2008), Br. J. Pharmacol., 155, 1164-1173.
[Oppermann 2008] Oppermann, M.; Dao, V.T.; Suvorava, T.; Bas, M.; Kojda, G. Effect of oral organic nitrates on expression and activity of vascular soluble guanylyl cyclase (2008), Br. J. Pharmacol., 155, 335-342.
[Haramis 2008] Haramis, G.; Zhou, Z.; Pyriochou, A.; Koutsilieris, M.; Roussos, C.; Papapetropoulos, A. cGMP-independent anti-tumour actions of the inhibitor of soluble guanylyl cyclase, ODQ, in prostate cancer cell lines (2008), Br. J. Pharmacol., 155, 804-813.
[Hoenicka 2008] Hoenicka, M.; Schmid, C. Cardiovascular effects of modulators of soluble guanylyl cyclase activity (2008), Cardiovasc. Hematol. Agents Med. Chem., 6, 287-301.
[Brahmajothi 2008] Brahmajothi, M.V.; Campbell, D.L. Heterogeneous expression of NO-activated soluble guanylyl cyclase in mammalian heart: implications for NO- and redox-mediated indirect versus direct regulation of cardiac ion channel function (2008), Channels, 1, 353-365.
[Nishida 2009] Nishida, T.; Yu, J.D.; Minamishima, S.; Sips, P.Y.; Searles, R.J.; Buys, E.S.; Janssens, S.; Brouckaert, P.; Bloch, K.D.; Ichinose, F. Protective effects of nitric oxide synthase 3 and soluble guanylate cyclase on the outcome of cardiac arrest and cardiopulmonary resuscitation in mice (2009), Crit. Care Med., 37, 256-262.
[Schreier 2008] Schreier, B.; Boerner, S.; Voelker, K.; Gambaryan, S.; Schaefer, S.C.; Kuhlencordt, P.; Gassner, B.; Kuhn, M. The heart communicates with the endothelium through the guanylyl cyclase-A receptor: acute handling of intravascular volume in response to volume expansion (2008), Endocrinology, 149, 4193-4199.
[Ribeiro 2008] Ribeiro, M.; Straub, V.A.; Schofield, M.; Picot, J.; Benjamin, P.R.; OShea, M.; Korneev, S.A. Characterization of NO-sensitive guanylyl cyclase: expression in an identified interneuron involved in NO-cGMP-dependent memory formation (2008), Eur. J. Neurosci., 28, 1157-1165.
[Schermuly 2008] Schermuly, R.T.; Stasch, J.P.; Pullamsetti, S.S.; Middendorff, R.; Mueller, D.; Schlueter, K.D.; Dingendorf, A.; Hackemack, S.; Kolosionek, E.; Kaulen, C.; Dumitrascu, R.; Weissmann, N.; Mittendorf, J.; Klepetko, W.; Seeger, W.; Ghofrani, H.A.; Grimminger, F. Expression and function of soluble guanylate cyclase in pulmonary arterial hypertension (2008), Eur. Respir. J., 32, 881-891.
[Grimminger 2009] Grimminger, F.; Weimann, G.; Frey, R.; Voswinckel, R.; Thamm, M.; Boelkow, D.; Weissmann, N.; Mueck, W.; Unger, S.; Wensing, G.; Schermuly, R.T.; Ghofrani, H.A. First acute haemodynamic study of soluble guanylate cyclase stimulator riociguat in pulmonary hypertension (2009), Eur. Respir. J., 33, 785-792.
[Vazquez-Padron 2008] Vazquez-Padron, R.I.; Pham, S.M.; Mateu, D.; Khan, S.; Aitouche, A. An internal ribosome entry site mediates the initiation of soluble guanylyl cyclase beta2 mRNA translation (2008), FEBS J., 275, 3598-3607.
[Bolin 2009] Bolin, C.; Cardozo-Pelaez, F. Characterization of oxidized guanosine 5-triphosphate as a viable inhibitor of soluble guanylyl cyclase (2009), Free Radic. Biol. Med., 46, 828-835.
[Schmidt 2009] Schmidt, H.H.; Schmidt, P.M.; Stasch, J.P. NO- and haem-independent soluble guanylate cyclase activators (2009), Handb. Exp. Pharmacol., 191, 309-339.
[Kuhn 2009] Kuhn, M. Function and dysfunction of mammalian membrane guanylyl cyclase receptors: lessons from genetic mouse models and implications for human diseases (2009), Handb. Exp. Pharmacol., 191, 47-69.
[Lin 2008] Lin, H.; Cheng, C.F.; Hou, H.H.; Lian, W.S.; Chao, Y.C.; Ciou, Y.Y.; Djoko, B.; Tsai, M.T.; Cheng, C.J.; Yang, R.B. Disruption of guanylyl cyclase-G protects against acute renal injury (2008), J. Am. Soc. Nephrol., 19, 339-348.
[Tesmer 2008] Tesmer, J.J. Guanylyl cyclase sees the light (2008), J. Biol., 7, 31.
[Sharina 2008] Sharina, I.G.; Jelen, F.; Bogatenkova, E.P.; Thomas, A.; Martin, E.; Murad, F. Alpha1 soluble guanylyl cyclase (sGC) splice forms as potential regulators of human sGC activity (2008), J. Biol. Chem., 283, 15104-15113.
[Roy 2008] Roy, B.; Halvey, E.J.; Garthwaite, J. An enzyme-linked receptor mechanism for nitric oxide-activated guanylyl cyclase (2008), J. Biol. Chem., 283, 18841-18851.
[Marro 2008] Marro, M.L.; Peiro, C.; Panayiotou, C.M.; Baliga, R.S.; Meurer, S.; Schmidt, H.H.; Hobbs, A.J. Characterization of the human alpha1 beta1 soluble guanylyl cyclase promoter: key role for NF-kappaB(p50) and CCAAT-binding factors in regulating expression of the nitric oxide receptor (2008), J. Biol. Chem., 283, 20027-20036.
[Hartmann 2008] Hartmann, M.; Skryabin, B.V.; Mueller, T.; Gazinski, A.; Schroeter, J.; Gassner, B.; Nikolaev, V.O.; Buenemann, M.; Kuhn, M. Alternative splicing of the guanylyl cyclase-A receptor modulates atrial natriuretic peptide signaling (2008), J. Biol. Chem., 283, 28313-28320.
[Powers-Martin 2008] Powers-Martin, K.; Barron, A.M.; Auckland, C.H.; McCooke, J.K.; McKitrick, D.J.; Arnolda, L.F.; Phillips, J.K. Immunohistochemical assessment of cyclic guanosine monophosphate (cGMP) and soluble guanylate cyclase (sGC) within the rostral ventrolateral medulla (2008), J. Biomed. Sci., 15, 801-812.
[Frey 2008a] Frey, R.; Mueck, W.; Unger, S.; Artmeier-Brandt, U.; Weimann, G.; Wensing, G. Pharmacokinetics, pharmacodynamics, tolerability, and safety of the soluble guanylate cyclase activator cinaciguat (BAY 58-2667) in healthy male volunteers (2008), J. Clin. Pharmacol., 48, 1400-1410.
[Frey 2008b] Frey, R.; Mueck, W.; Unger, S.; Artmeier-Brandt, U.; Weimann, G.; Wensing, G. Single-dose pharmacokinetics, pharmacodynamics, tolerability, and safety of the soluble guanylate cyclase stimulator BAY 63-2521: an ascending-dose study in healthy male volunteers (2008), J. Clin. Pharmacol., 48, 926-934.
[Morton 2008] Morton, D.B.; Stewart, J.A.; Langlais, K.K.; Clemens-Grisham, R.A.; Vermehren, A. Synaptic transmission in neurons that express the Drosophila atypical soluble guanylyl cyclases, Gyc-89Da and Gyc-89Db, is necessary for the successful completion of larval and adult ecdysis (2008), J. Exp. Biol., 211, 1645-1656.
[Snook 2008] Snook, A.E.; Stafford, B.J.; Li, P.; Tan, G.; Huang, L.; Birbe, R.; Schulz, S.; Schnell, M.J.; Thakur, M.; Rothstein, J.L.; Eisenlohr, L.C.; Waldman, S.A. Guanylyl cyclase C-induced immunotherapeutic responses opposing tumor metastases without autoimmunity (2008), J. Natl. Cancer Inst., 100, 950-961.
[Lee 2009] Lee, H.G.; Kim, S.Y.; Kim, d.u..S.; Seo, S.R.; Lee, S.I.; Shin, D.M.; De Smet, P.; Seo, J.T. 1H-[1,2,4]oxadiazolo[4,3-a]quinoxalin-1-one inhibits neurite outgrowth and causes neurite retraction in PC12 cells independently of soluble guanylyl cyclase (2009), J. Neurosci. Res., 87, 269-277.
[Nagayama 2008] Nagayama, T.; Zhang, M.; Hsu, S.; Takimoto, E.; Kass, D.A. Sustained soluble guanylate cyclase stimulation offsets nitric-oxide synthase inhibition to restore acute cardiac modulation by sildenafil (2008), J. Pharmacol. Exp. Ther., 326, 380-387.
[Fernandes 2008] Fernandes, D.; de Sordi, R.; Pacheco, L.K.; Nardi, G.M.; Heckert, B.T.; Villela, C.G.; Lobo, A.R.; Barja-Fidalgo, C.; Assreuy, J. Late but not early inhibition of soluble guanylate cyclase decreases mortality in a rat sepsis model (2008), J. Pharmacol. Exp. Ther., 328, 991-999.
[Szmidt-Jaworska 2008] Szmidt-Jaworska, A.; Jaworski, K.; Kopcewicz, J. Effect of light on soluble guanylyl cyclase activity in Pharbitis nil seedlings (2008), J. Photochem. Photobiol. B Biol., 93, 9-15.
[Punathil 2008] Punathil, T.; Katiyar, S.K. Inhibition of non-small cell lung cancer cell migration by grape seed proanthocyanidins is mediated through the inhibition of nitric oxide, guanylate cyclase, and ERK1/2 (2008), Mol. Carcinog., 48, 232-242.
[Mayer 2008] Mayer, B.; Kleschyov, A.L.; Stessel, H.; Russwurm, M.; Munzel, T.; Koesling, D.; Schmidt, K. Inactivation of soluble guanylate cyclase by stoichiometric S-nitrosation (2008), Mol. Pharmacol., 75, 886-891.
[De Backer 2008] De Backer, O.; Elinck, E.; Sips, P.; Buys, E.; Brouckaert, P.; Lefebvre, R.A. Role of the soluble guanylyl cyclase alpha1/alpha2 subunits in the relaxant effect of CO and CORM-2 in murine gastric fundus (2008), Naunyn Schmiedebergs Arch. Pharmacol., 378, 493-502.
[Dhaese 2008b] Dhaese, I.; Vanneste, G.; Sips, P.; Buys, E.S.; Brouckaert, P.; Lefebvre, R.A. Small intestinal motility in soluble guanylate cyclase alpha1 knockout mice: (Jejunal phenotyping of sGCalpha1 knockout mice) (2008), Naunyn Schmiedebergs Arch. Pharmacol., 379, 473-487.
[Alzoubi 2009] Alzoubi, K.H.; Alkadhi, K.A. Calmodulin and guanylyl cyclase inhibitors block the in vivo expression of gLTP in sympathetic ganglia from chronically stressed rats (2009), Neurosci. Res., 63, 95-99.
[Iino 2008] Iino, S.; Horiguchi, K.; Nojyo, Y. Interstitial cells of Cajal are innervated by nitrergic nerves and express nitric oxide-sensitive guanylate cyclase in the guinea-pig gastrointestinal tract (2008), Neuroscience, 152, 437-448.
[Kollau 2009] Kollau, A.; Beretta, M.; Russwurm, M.; Koesling, D.; Keung, W.M.; Schmidt, K.; Mayer, B. Mitochondrial nitrite reduction coupled to soluble guanylate cyclase activation: lack of evidence for a role in the bioactivation of nitroglycerin (2009), Nitric Oxide, 20, 53-60.
[Sun 2009] Sun, L.; Wang, H.; Hu, J.; Han, J.; Matsunami, H.; Luo, M. Guanylyl cyclase-D in the olfactory CO2 neurons is activated by bicarbonate (2009), Proc. Natl. Acad. Sci. USA, 106, 2041-2046.
[Lauber 2009] Lauber, T.; Tidten, N.; Matecko, I.; Zeeb, M.; Roesch, P.; Marx, U.C. Design and characterization of a soluble fragment of the extracellular ligand-binding domain of the peptide hormone receptor guanylyl cyclase-C (2009), Protein Eng. Des. Sel., 22, 1-7.
[Mathis 2008] Mathis, K.J.; Emmons, T.L.; Curran, D.F.; Day, J.E.; Tomasselli, A.G. High yield purification of soluble guanylate cyclase from bovine lung (2008), Protein Expr. Purif., 60, 58-63.
[Vanneste 2008] Vanneste, G.; Van Nassauw, L.; Kalfin, R.; Van Colen, I.; Elinck, E.; Van Crombruggen, K.; Timmermans, J.P.; Lefebvre, R.A. Jejunal cholinergic, nitrergic, and soluble guanylate cyclase activity in postoperative ileus (2008), Surgery, 144, 410-426.
[Toque 2008] Toque, H.A.; Antunes, E.; Teixeira, C.E.; De Nucci, G. Increased cyclic guanosine monophosphate synthesis and calcium entry blockade account for the relaxant activity of the nitric oxide-independent soluble guanylyl cyclase stimulator BAY 41-2272 in the rabbit penile urethra (2008), Urology, 72, 711-715.
[Morbidelli 2010] Morbidelli, L.; Pyriochou, A.; Filippi, S.; Vasileiadis, I.; Roussos, C.; Zhou, Z.; Loutrari, H.; Waltenberger, J.; Stoessel, A.; Giannis, A.; Ziche, M.; Papapetropoulos, A. The soluble guanylyl cyclase inhibitor NS-2028 reduces vascular endothelial growth factor-induced angiogenesis and permeability (2010), Am. J. Physiol. Regul. Integr. Comp. Physiol., 298, R824-R832.
[Sovershaev 2009] Sovershaev, M.A.; Egorina, E.M.; Hansen, J.B.; Osterud, B.; Pacher, P.; Stasch, J.P.; Evgenov, O.V. Soluble guanylate cyclase agonists inhibit expression and procoagulant activity of tissue factor (2009), Arterioscler. Thromb. Vasc. Biol., 29, 1578-1586.
[James 2009] James, L.R.; Griffiths, C.H.; Garthwaite, J.; Bellamy, T.C. Inhibition of nitric oxide-activated guanylyl cyclase by calmodulin antagonists (2009), Br. J. Pharmacol., 158, 1454-1464.
[Li 2009] Li, Y.; Saito, Y.; Kuwahara, K.; Rong, X.; Kishimoto, I.; Harada, M.; Adachi, Y.; Nakanishi, M.; Kinoshita, H.; Horiuchi, M.; Murray, M.; Nakao, K. Guanylyl cyclase-A inhibits angiotensin II type 2 receptor-mediated pro-hypertrophic signaling in the heart (2009), Endocrinology, 150, 3759-3765.
[Riego 2009] Riego, J.A.; Broniowska, K.A.; Kettenhofen, N.J.; Hogg, N. Activation and inhibition of soluble guanylyl cyclase by S-nitrosocysteine: involvement of amino acid transport system L (2009), Free Radic. Biol. Med., 47, 269-274.
[Hidaka 2010] Hidaka, A.; Azuma, Y.T.; Nakajima, H.; Takeuchi, T. Nitric oxide and carbon monoxide act as inhibitory neurotransmitters in the longitudinal muscle of C57BL/6J mouse distal colon (2010), J. Pharmacol. Sci., 112, 231-241.
[Spohr 2009] Spohr, F.; Busch, C.J.; Teschendorf, P.; Weimann, J. Selective inhibition of guanylate cyclase prevents impairment of hypoxic pulmonary vasoconstriction in endotoxemic mice (2009), J. Physiol. Pharmacol., 60(2), 107-112.
[Ribeiro 2010] Ribeiro, M.; Schofield, M.; Kemenes, I.; Benjamin, P.R.; OShea, M.; Korneev, S.A. Atypical guanylyl cyclase from the pond snail Lymnaea stagnalis: cloning, sequence analysis and characterization of expression (2010), Neuroscience, 165, 794-800.
[Peshenko 2011] Peshenko, I.V.; Olshevskaya, E.V.; Savchenko, A.B.; Karan, S.; Palczewski, K.; Baehr, W.; Dizhoor, A.M. Enzymatic properties and regulation of the native isozymes of retinal membrane guanylyl cyclase (RetGC) from mouse photoreceptors (2011), Biochemistry, 50, 5590-5600.
[Ramanathan 2011] Ramanathan, S.; Mazzalupo, S.; Boitano, S.; Montfort, W.R. Thrombospondin-1 and angiotensin II inhibit soluble guanylyl cyclase through an increase in intracellular calcium concentration (2011), Biochemistry, 50, 7787-7799.
[Shpakov 2010] Shpakov, A.; Derkach, K.; Chistyakova, O.; Pertseva, M. Changes in the functional activity of membrane-bound guanylate cyclase forms in tissues of diabetic rats (2010), Dokl. Biochem. Biophys., 433, 219-222.
[Makino 2011] Makino, R.; Park, S.Y.; Obayashi, E.; Iizuka, T.; Hori, H.; Shiro, Y. Oxygen binding and redox properties of the heme in soluble guanylate cyclase: implications for the mechanism of ligand discrimination (2011), J. Biol. Chem., 286, 15678-15687.
[Kwezi 2011] Kwezi, L.; Ruzvidzo, O.; Wheeler, J.I.; Govender, K.; Iacuone, S.; Thompson, P.E.; Gehring, C.; Irving, H.R. The phytosulfokine (PSK) receptor is capable of guanylate cyclase activity and enabling cyclic GMP-dependent signaling in plants (2011), J. Biol. Chem., 286, 22580-22588.
[Robinson 2011] Robinson, J.W.; Potter, L.R. ATP potentiates competitive inhibition of guanylyl cyclase A and B by the staurosporine analog, Go6976: Reciprocal regulation of ATP and GTP binding (2011), J. Biol. Chem., 286, 33841-33844.
[Secca 2011] Secca, T.; Sciaccaluga, M.; Marra, A.; Barberini, L.; Bicchierai, M.C. Biochemical activity and multiple locations of particulate guanylate cyclase in Rhyacophila dorsalis acutidens (Insecta: Trichoptera) provide insights into the cGMP signalling pathway in Malpighian tubules (2011), J. Insect Physiol., 57, 521-528.
[Gong 2011] Gong, R.; Ding, C.; Hu, J.; Lu, Y.; Liu, F.; Mann, E.; Xu, F.; Cohen, M.B.; Luo, M. Role for the membrane receptor guanylyl cyclase-C in attention deficiency and hyperactive behavior (2011), Science, 333, 1642-1646.
[Baehre 2014] Baehre, H.; Danker, K.Y.; Stasch, J.P.; Kaever, V.; Seifert, R. Nucleotidyl cyclase activity of soluble guanylyl cyclase in intact cells (2014), Biochem. Biophys. Res. Commun., 443, 1195-1199.
[Arshad 2013] Arshad, N.; Ballal, S.; Visweswariah, S.S. Site-specific N-linked glycosylation of receptor guanylyl cyclase C regulates ligand binding, ligand-mediated activation and interaction with vesicular integral membrane protein 36, VIP36 (2013), J. Biol. Chem., 288, 3907-3917.
[Yang 2016] Yang, S.; Zhang, J.; Ji, K.; Jiao, D.; Fan, R.; Dong, C. Characterization and expression of soluble guanylate cyclase in skins and melanocytes of sheep (2016), Acta Histochem., 118, 219-224 .
[Makino 2018] Makino, R.; Obata, Y.; Tsubaki, M.; Iizuka, T.; Hamajima, Y.; Kato-Yamada, Y.; Mashima, K.; Shiro, Y. Mechanistic insights into the activation of soluble guanylate cyclase by carbon monoxide a multistep mechanism proposed for the BAY 41-2272 induced formation of 5-coordinate CO-heme (2018), Biochemistry, 57, 1620-1631 .